SynGO synapse annotation of Ctnnd2
GO-CAM causal activity model. Organism: Rattus norvegicus.
Rationale: Conclusion: CTNND2; NPRAP is a protein that structurally couples AMPARs to cadherins via the GRIP1 (possibly GRIP2) proteins. Fig.1: "Formation of GluR2-ABP/GRIP-NPRAP-cadherin complexes in vitro and in vivo." Fig.5: "PSD enrichment and interaction of endogenous NPRAP with N-cadherin and the scaffolding proteins ABP, GRIP, and PSD-95 in brain and synaptosomal fractions." Fig.6: "Exogenous NPRAP recruits ABP to spines of cultured neurons dependent on the PDZ binding site" Fig.7: "Dominant-negative NPRAP constructs decrease cell surface endogenous AMPAR". Experimental description: - "Rat hippocampal neurons in low-density culture ..."
Gene products: Ctnnd2

Annotated activities:
1. structural constituent of postsynaptic density, enabled by Ctnnd2 [PMID 17687028]
   occurs in: glutamatergic synapse (part of hippocampal formation) [PMID 17687028]